Caption: The molecular mechanisms of H19 in osteogenesis. (a) H19 regulates osteogenesis-related genes. (b) H19 regulates the Wnt/β-catenin signalling pathway. (c) H19 regulates the MAPK signalling pathway.
Paper: Long non-coding RNA in osteogenesis. J. Zhang, et al. Bone Joint Res. 2019 Feb;8(2):73-80. PMC6397330, F2
Pathway figure: Long non-coding RNA in osteogenesis
